DNA topoisomerases
Class: enzyme

Members:
DNA topoisomerase I: TOP1 (DNA topoisomerase I)
topoisomerase (DNA) I mitochondrial: TOP1MT (DNA topoisomerase I mitochondrial)
DNA topoisomerase II alpha: TOP2A (DNA topoisomerase II alpha)